# Ntm
Organism: Rattus norvegicus
Protein name: Neurotrimin

Receptors in cell-cell communication lists:
Ntm (Neurotrimin): listed by ConnectomeDB2025; PMID 30956130, 9801370